Green strategy from waste to value-added-chemical production: efficient biosynthesis of 6-hydroxy-3-succinoyl-pyridine by an engineered biocatalyst
Green strategy from waste to value-added-chemical production: efficient biosynthesis of 6-hydroxy-3-succinoyl-pyridine by an engineered biocatalyst. Hao Yu, et al. Sci Rep. 2014;4:5397. PMC4066252, F2

(a) Metabolic pathway of nicotine in P. putida P-HSP was locally blocked (a, top). Enzymatic steps 1–5 are catalyzed by NicA2, nicotine oxido-reductase; Pnao, pseudooxynicotine amine oxidase; Sapd, DSP dehydrogenase; Spm, SP monoxygenase and HspB, respectively. The HSP monooxygenase activities of strain P. putida S16 and P-HSP are shown in (a, bottom panels). The photographs (a, bottom panels) were taken in the lab by the first author Yu. (b) Construction and verification of engineered strain P-HSP.
